FASTKD4 (transforming growth factor beta regulator 4)
Signalling relations curated in SPIKE. Organism: Homo sapiens.

- Interacts with: ASAP2 (IP) [PMID 17353931]; TSC22D1 (Y2H) [PMID 17145710, 17353931]; MTMR4 (IP) [PMID 17353931]; PTN (IP) [PMID 16169070, 16713569]